Candidate Homo sapiens genes, from OCR of the figure and alias matching: CCL2, CCL22, CCL18, CCL17

Caption: The divergent macrophage activation pathway. Macrophage activation and differentiation from monocyte in the wounded tissue depends on chemokine and growth factors availability. Two macrophage activation pathways might be distinguished, classical activation (M1) depending on interferon gamma (IFN-γ) and tumor necrosis factor-α (TNF-α) and alternative activation pathway (M2). Alternative activation is divided into two separate macrophage populations, IL-4 and IL-13 derived wound-healing macrophage population and TGF-β derived regulatory macrophage population. Despite monocyte origin, different activation pathway results in production and secretion of different chemokines and proteins into wounded tissue.
Paper: Leukocytes: The Double-Edged Sword in Fibrosis. Jakub Kryczka, et al. Mediators Inflamm. 2015;2015:652035. PMC4629055, Figure 2
Pathway figure: Divergent macrophage activation pathway
